Possible Homo sapiens genes, matched automatically to the figure's text: TNF, C6

Caption: (1) Neuronal damage, from direct insults or the presence of toxic entities, can cause the dysfunctioning of upstream neurons in a neuronal circuit. (2) This damage can then lead to aberrant neurotransmitter release, which if unchecked, may lead to post-synaptic neuronal excitotoxicity. (3) The presence of proximal neuroinflammation can initiate the TNF-α IP3R signaling pathway in C57BL/6 neurons. (4) Elevated IP3R signaling leads to enhanced Ca2+-activated K+ channel function and hyper-polarization of the C57BL/6 neurons. (5) Neurotransmitter release is reduced, leading to the protection of downstream neurons (6). (7) In 3xTg-AD neurons, TNF-R expression is reduced through altered proteolytic processing by the gamma-secretase complex, thereby ablating TNF-α driven elevation of IP3R-mediated Ca2+ release. (8) This may, in turn, lead to the further transmission of the excitotoxic signal eventually result in the death of downstream neurons and the spread of CNS damage (9).
Paper: Impaired TNF-α Control of IP3R-mediated Ca2+ Release in Alzheimer's Disease Mouse Neurons. Keigan M. Park, et al. Cell Signal. ;22(3):519-526. PMC2794907, Figure 7
Pathway figure: Impaired TNFA Control of IP3R-mediated Ca2+ Release in Alzheimer's Disease Mouse Neurons
